Ortholog: indole-3-carbonyl nitrile 4-hydroxylase
KEGG ortholog K23137
Symbol: CYP82C2
EC: 1.14.14.165

Reactions catalysed
Xanthotoxin + [Reduced NADPH---hemoprotein reductase] + Oxygen <=> 5-Hydroxyxanthotoxin + [Oxidized NADPH---hemoprotein reductase] + H2O (R12858)

Pathways
Biosynthesis of various plant secondary metabolites (map00999)
Biosynthesis of secondary metabolites (map01110)

Functional classification
KEGG Orthology (KO) > Brite Hierarchies > Protein families: metabolism > Cytochrome P450
Enzymes > 1. Oxidoreductases > 1.14  Acting on paired donors, with incorporation or reduction of molecular oxygen > 1.14.14  With reduced flavin or flavoprotein as one donor, and incorporation of one atom of oxygen into the other donor > 1.14.14.165  indole-3-carbonyl nitrile 4-hydroxylase
Cytochrome P450 > Cytochrome P450, plant type > CYP82 family

Genes in model organisms
Arabidopsis thaliana (thale cress): CYP82C2

Cross-references
GO: 0106149

References
Kruse T et al. In planta biocatalysis screen of P450s identifies 8-methoxypsoralen as a substrate for the CYP82C subfamily, yielding original chemical structures. Chem Biol 15:149-56 (2008) doi:10.1016/j.chembiol.2008.01.008
Rajniak J et al. A new cyanogenic metabolite in Arabidopsis required for inducible pathogen defence. Nature 525:376-9 (2015) doi:10.1038/nature14907
